Centrosome;Plasma membrane
Organism: Homo sapiens
Source: HPA subcellular, additional location

Members (4):
- ANKRD45, CRIP1, PLVAP, SORBS1